Palmitate Biosynthesis (SMP0392740)

Organism: Escherichia coli (strain MS 21-1)
Category: Metabolite Pathway / Metabolic

Summary
Palmitate is synthesized by stepwise condensation of C2 units to a growing acyl chain. Each elongation cycle results in the addition of two carbons to the acyl chain, and consists of four separate reactions. The pathway starts with acetyl-CoA interacting with hydrogen carbonate through an ATP driven acetyl-CoA carboxylase resulting in a phosphate, an ADP , a hydrogen ion and a malonyl-CoA. The latter compound interacts with a holo-[acp] through a malonyl-CoA-ACP transacylase resulting in a CoA and a malonyl-[acp]. This compound interacts with hydrogen ion, acetyl-CoA through a KASIII resulting in a CoA, carbon dioxide and an acetoacetyl-[acp]. The latter compound interacts with a hydrogen ion through a NADPH driven 3-oxoacyl-[acyl-carrier-protein] reductase resulting in an NADP and a (R) 3-Hydroxybutanoyl-[acp](1). This compound is then dehydrated by a 3-hydroxyacyl-[acyl-carrier-protein] dehydratase resulting in the release of water and a crotonyl-[acp](2). The crotonyl-[acp] interacts with a hydrogen ion through a NADH enoyl-[acyl-carrier-protein] reductase(NAD) resulting in NAD and a butyryl-[acp](3). The butyryl-[acp] interacts with a hydrogen ion, a malonyl-[acp] through a KASI resulting in a holo-[acp],carbon dioxide and a 3-oxo-hexanoyl-[acp](4). The 3-oxo-hexanoyl-[acp] interacts with a hydrogen ion through a NADPH driven 3-oxoacyl-[acyl-carrier-protein] reductase resulting in an NADP and a (R) 3-Hydroxyhexanoyl-[acp](1). This compound is then dehydrated by a 3-hydroxyacyl-[acyl-carrier-protein] dehydratase resulting in the release of water and a trans hex-2-enoyl-[acp](2). The trans hex-2-enoyl-[acp] interacts with a hydrogen ion through a NADH enoyl-[acyl-carrier-protein] reductase(NAD) resulting in NAD and a hexanoyl-[acp](3). The hexanoyl-[acp] interacts with a hydrogen ion, a malonyl-[acp] through a KASI resulting in a holo-[acp],carbon dioxide and a 3-oxo-octanoyl-[acp](4). The 3-oxo-octanoyl-[acp] interacts with a hydrogen ion through a NADPH driven 3-oxoacyl-[acyl-carrier-protein] reductase resulting in an NADP and a (R) 3-Hydroxyoctanoyl-[acp](1). This compound is then dehydrated by a 3-hydroxyacyl-[acyl-carrier-protein] dehydratase resulting in the release of water and a trans oct-2-enoyl-[acp](2). The trans oct-2-enoyl-[acp] interacts with a hydrogen ion through a NADH enoyl-[acyl-carrier-protein] reductase(NAD) resulting in NAD and a octanoyl-[acp](3). The octanoyl-[acp] interacts with a hydrogen ion, a malonyl-[acp] through a KASI resulting in a holo-[acp],carbon dioxide and a 3-oxo-decanoyl-[acp](4). The 3-oxo-decanoyl-[acp] interacts with a hydrogen ion through a NADPH driven 3-oxoacyl-[acyl-carrier-protein] reductase resulting in an NADP and a (R) 3-Hydroxydecanoyl-[acp](1). This compound is then dehydrated by a 3-hydroxyacyl-[acyl-carrier-protein] dehydratase resulting in the release of water and a trans-delta2-decenoyl-[acp](2). The a trans-delta2-decenoyl-[acp] interacts with a hydrogen ion through a NADH enoyl-[acyl-carrier-protein] reductase(NAD) resulting in NAD and a decanoyl-[acp](3). The decanoyl-[acp] interacts with a malonyl-[acp] through a KASI resulting in a holo-[acp],carbon dioxide and a 3-oxo-dodecanoyl-[acp](4). The 3-oxo-dodecanoyl-[acp ]interacts with a hydrogen ion through a NADPH driven 3-oxoacyl-[acyl-carrier-protein] reductase resulting in an NADP and a (R) 3-Hydroxydodecanoyl-[acp](1). This compound is then dehydrated by a 3-hydroxyacyl-[acyl-carrier-protein] dehydratase resulting in the release of water and a trans dodec-2-enoyl-[acp](2). The trans dodec-2-enoyl-[acp] interacts with a hydrogen ion through a NADH enoyl-[acyl-carrier-protein] reductase(NAD) resulting in NAD and a dodecanoyl-[acp](3). This compound can either react with water spontaneously resulting in a hydrogen ion, a holo-[acp] and a dodecanoic acid or it interacts with a hydrogen ion, a malonyl-[acp] through a KASI resulting in a holo-[acp],carbon dioxide and a 3-oxo-myristoyl-[acp](4). The 3-oxo-myristoyl-[acp] interacts with a hydrogen ion through a NADPH driven 3-oxoacyl-[acyl-carrier-protein] reductase resulting in an NADP and a (3R) 3-Hydroxymyristoyl-[acp](1). This compound is then dehydrated by a 3-hydroxyacyl-[acyl-carrier-protein] dehydratase resulting in the release of water and a trans tetradec-2-enoyl-[acp](2). This compound interacts with a hydrogen ion, through a NADH-driven KASI resulting in a NAD and a myristoyl-[acp]. Myristoyl-[acp] with a hydrogen ion, a malonyl-[acp] through a KASI resulting in a holo-[acp],carbon dioxide and a 3-oxo-palmitoyl-[acp](4). The 3-oxo-palmitoyl-[acp] interacts with a hydrogen ion through a NADPH driven 3-oxoacyl-[acyl-carrier-protein] reductase resulting in an NADP and a (3R) 3-Hydroxypalmitoyl-[acp](1). This compound is then dehydrated by a 3-hydroxyacyl-[acyl-carrier-protein] dehydratase resulting in the release of water and a trans hexadecenoyl-[acp](2). The trans hexadecenoyl-[acp] interacts with a hydrogen ion through a NADH enoyl-[acyl-carrier-protein] reductase(NAD) resulting in NAD and a palmitoyl-[acp](3). Palmitoyl then reacts with water spontaneously resulting in a hydrogen ion, a holo-[acp] and palmitic acid. No integral membrane protein required for long chain fatty acid uptake has been identified in E. coli. The transport of long chain fatty acids across the cytoplasmic membrane is dependent on fatty acyl-CoA synthetase. An energised membrane is necessary for fatty acid transport and it has been suggested that uncharged fatty acids flip across the inner membrane by diffusion.

Proteins
Pyruvate dehydrogenase

Genes in the diagram
accC, ompA, accA, accD, accB, fabD, fabH, fabG, fabZ, fabI, fabB

Compounds and other labels in the diagram
(3R)-3-hydroxymyristoyl-[acp] ; (R)-3-hydroxybutanoyl-[acp]; (R)-3-hydroxydodecanoyl-[acp] ; (R)-3-hydroxyhexanoyl-[acp] ; (R)-3-hydroxyoctanoyl-[acp] ; (R)-3-hydroxypalmitoyl-[acp] ; 3-oxo-decanoyl-[acp] ; 3-oxo-dodecanoyl-[acp] ; 3-oxo-hexanoyl-[acp] ; 3-oxo-myristoyl-[acp] ; 3-oxo-octanoyl-[acp] ; 3-oxo-palmitoyl-[acp]; acetoacetyl-[acp]; Acetyl-CoA; Adenosine diphosphate; Adenosine triphosphate; a holo-[acyl-carrier protein]; a malonyl-[acp]; an (R)-3-hydroxydecanoyl-[acp] ; a trans-Δ2-decenoyl-[acp] ; butyryl-[acp] ; Carbon dioxide; Coenzyme A; crotonyl-[acp] ; decanoyl-[acp] ; Dodecanoic acid; dodecanoyl-[acp] ; hexanoyl-[acyl-carrier-protein] ; Hydrogen carbonate; Hydrogen Ion; Lipoic Acid; Malonyl-CoA;  myristoyl-[acp]; NAD; NADH; NAD  H+; NADP; NADPH; Octanoyl-[acyl-carrier protein]; Palmitic acid; palmitoyl-[acp]; Phosphate; trans dodec-2-enoyl-[acp]; trans hex-2-enoyl-[acp]; trans hexadecenoyl-[acp];  trans oct-2-enoyl-[acp] ; trans tetradec-2-enoyl-[acp]; Water

References
PMID 1355089, PMID 9339543, PMID 9278503, PMID 3040739